Organism: Homo sapiens
Assembly: Heterodimer

Components:
PIK3R1 (Phosphatidylinositol 3-kinase regulatory subunit alpha, UniProt P27986-3), 1 copy
PIK3CA (Phosphatidylinositol 4,5-bisphosphate 3-kinase catalytic subunit alpha isoform, UniProt P42336), 1 copy

EC: 2.7.1.153
Rhea reactions: RHEA:21292
hu.MAP: huMAP3_05061.1
Evidence: biological system reconstruction evidence based on inference from background scientific knowledge used in manual assertion (ECO:0005547)
References: PMID 20379207, PMID 24587488

Complex: Phosphatidylinositol 3-kinase complex class IA, p110alpha/p50alpha
Complex Portal accession: CPX-5971

Uses 1-phosphatidyl-1D-myo-inositol 4,5-bisphosphate/PI(4,5)P2 (CHEBI:18348) as a substrate to generate the product 1-phosphatidyl-1D-myo-inositol 3,4,5-trisphosphate/PI(3,4,5)P3 (CHEBI:16618) which initiates major signaling pathways downstream. Performs a central role in cellular signaling, mediating responses to growth factors and extracellular stimuli. This variant is found to be ubiquitously expressed in human cells.

Properties: PI3Ks are divided into 3 classes based on sequence homology between catalytic subunits and substrate specificity. The class I PI3Ks are further subdivided into two subclasses based on their regulatory subunits, with class IA consisting of three catalytic subunits (p110alpha (PIK3CA), beta(PIK3CB), and delta(PIK3CD)) which associate as obligate heterodimers with one of five different regulatory subunits (p85alpha (PIK3R1), p55alpha(PIK3R1), p50alpha(PIK3R1), p85beta(PIK3R2), and p55gamma(PIK3R3)) collectively referred to as p85, while the class IB consists of a single catalytic subunit, p110gamma (PIK3CG), that can associate with either of two regulatory subunits, p87 (PIK3R6) and p101(PIK3R5). The regulatory subunit maintain the catalytic subunit in an inactive state. Once RTKs are activated, the regulatory subunit binds phosphorylated sites on these receptors via its SH2 domain, leading to activation of the catalytic subunit.

Gene Ontology: phosphatidylinositol 3-kinase complex, class IA (GO:0005943); 1-phosphatidylinositol-4-phosphate 3-kinase activity (GO:0035005)